UDP-alpha-D-glucose:1,2-diacyl-3-O-(beta-D-glucopyranosyl)-sn-glycerol 6-glucosyltransferase
KEGG reaction R04377

Equation:
3-D-Glucosyl-1,2-diacylglycerol + UDP-glucose <=> Diglucosyldiacylglycerol + UDP

Compounds:
- UDP (C00015, C9H14N2O12P2)
- UDP-glucose (C00029, C15H24N2O17P2)
- 3-D-Glucosyl-1,2-diacylglycerol (C04046, C11H16O10R2)
- Diglucosyldiacylglycerol (C06040, C17H26O15R2)

Substrate-product pairs:
- UDP / UDP-glucose (RC00005)
- 3-D-Glucosyl-1,2-diacylglycerol / Diglucosyldiacylglycerol (RC00059)

Pathways:
- Glycerolipid metabolism (map00561)
- Metabolic pathways (map01100)

Enzymes:
- diglucosyl diacylglycerol synthase (1,6-linking) (EC 2.4.1.315)

Orthologs:
- processive 1,2-diacylglycerol beta-glucosyltransferase (ugtP, K03429)
- processive 1,2-diacylglycerol beta-glycosyltransferase (K19004)

Comment:
- Same as: R12899

Cross-references:
- RHEA: 39034
